Reaction: 5'-deoxyadenosine + 5-hydroxybenzimidazole + A + formate + NH4(+) + L-methionine + phosphate = AH2 + 5-amino-1-(5-phospho-beta-D-ribosyl)imidazole + S-adenosyl-L-methionine
Not balanced or not checked.
Compounds:
- 5'-deoxyadenosine (MNXM1103313; chebi:17319), C10H13N5O3, charge 0, SMILES C[C@H]1O[C@@H](N2C=NC3=C2N=CN=C3N)[C@H](O)[C@@H]1O
- 5-hydroxybenzimidazole (MNXM1105097; chebi:137404), C7H6N2O, charge 0, SMILES OC1=CC=C2NC=NC2=C1
- A (MNXM35; chebi:13193), H4*, charge 0, SMILES [H][*]([H])([H])[H]
- formate (MNXM39; chebi:15740), CHO2, charge -1, SMILES [H]C(=O)[O-]
- NH4(+) (MNXM729302; chebi:28938), H4N, charge 1, SMILES [H][N+]([H])([H])[H]
- L-methionine (MNXM738804; chebi:57844), C5H11NO2S, charge 0, SMILES CSCC[C@H]([NH3+])C(=O)[O-]
- phosphate (MNXM9; chebi:43474), HO4P, charge -2, SMILES [H]OP(=O)([O-])[O-]
- AH2 (MNXM1105763; chebi:17499), H4*, charge 0, SMILES [H][*]([H])([H])[H]
- 5-amino-1-(5-phospho-beta-D-ribosyl)imidazole (MNXM1105983; chebi:137981), C8H13N3O7P, charge -1, SMILES NC1=C[NH+]=CN1[C@@H]1O[C@H](COP(=O)([O-])[O-])[C@@H](O)[C@H]1O
- S-adenosyl-L-methionine (MNXM1363767; chebi:59789), C15H23N6O5S, charge 1, SMILES C[S+](CC[C@H]([NH3+])C(=O)[O-])C[C@H]1O[C@@H](N2C=NC3=C2N=CN=C3N)[C@H](O)[C@@H]1O

The same reaction in each source database:
- Rhea: 5-amino-1-(5-phospho-beta-D-ribosyl)imidazole + AH2 + S-adenosyl-L-methionine = 5-hydroxybenzimidazole + 5'-deoxyadenosine + formate + L-methionine + A + NH4(+) + phosphate + 2 H(+)

Names: 5-hydroxybenzimidazole synthase
EC numbers: 4.1.99.23 (5-hydroxybenzimidazole synthase)
Source identifiers: Rhea 53504
MetaNetX MNXR170074
